Pathway: L-methionine biosynthesis via salvage pathway
Organism: Vibrio campbellii (strain ATCC BAA-1116)

Class: Amino-acid biosynthesis

Sub-pathway: S-methyl-5-thio-alpha-D-ribose 1-phosphate from S-methyl-5'-thioadenosine (hydrolase route)
Step 1 of 2: 5'-methylthioadenosine/S-adenosylhomocysteine nucleosidase, gene mtnN (VIBHAR_00923), UniProt A7MXP2, EC 3.2.2.9
  S-adenosyl-L-homocysteine + H2O = S-(5-deoxy-D-ribos-5-yl)-L-homocysteine + adenine [RHEA:17805]
  S-methyl-5'-thioadenosine + H2O = 5-(methylsulfanyl)-D-ribose + adenine [RHEA:13617]
  5'-deoxyadenosine + H2O => 5-deoxy-D-ribose + adenine [RHEA:29859]
  Evidence for the pathway: by sequence model
